beta-D-glucose 6-phosphate(2-) (Homo sapiens): relations recorded in HumanCyc
The pairs below are inferred automatically from reactions and complexes. Any citations are for those, not for the pair itself.

beta-D-glucose 6-phosphate(2-) is produced from alpha-D-glucose 6-phosphate(2-).